Mir592 (MGI:MGI:3629661)
GO-CAM causal activity model. Organism: Mus musculus.

Annotated activities:
- Mir592 acts causally upstream of or within cellular response to leukemia inhibitory factor [PMID 20439489]